MNXR115606: anhydrosialidase

Reaction: N-acetyl-2,7-anhydro-alpha-neuraminate + an alcohol = an N-acetyl-alpha-D-neuraminate glycoside
Not balanced or not checked.
EC numbers: 4.2.2.15 (anhydrosialidase)

The same reaction in each source database:
- MetaCyc 4.2.2.15-RXN: an N-acetyl-alpha-D-neuraminate glycoside => 2,7-anhydro-alpha-N-acetylneuraminate + an alcohol
